Organism: Homo sapiens
Source: DisGeNet, disease

Members (5):
- DKC1, GAR1, NHP2, TERT, TINF2

Category: X-Linked Dyskeratosis Congenita